Pathway figure: High-throughput metabolic state analysis: the missing link in integrated functional genomics of yeasts
Paper: High-throughput metabolic state analysis: the missing link in integrated functional genomics of yeasts. Silas G. Villas-Bôas, et al. Biochem J. 2005 Jun 1;388(Pt 2):669-677. PMC1138975, SF1
Possible Homo sapiens genes, matched automatically to the figure's text: PAEP, PREP, PTPN22, GUCY2C, MAL, MRTFA, TIRAP, CA2, SLC25A20, ABL2, RERE, NEUROG1, TYR

Caption: We generated a MCF derivatization metabolite library, covering much of central carbon metabolism and nearly all of amino acid biosynthesis pathways. We show the metabolic network of amino acid biosynthesis in S. cerevisiae during aerobic growth, highlighting (in grey) metabolites in our library. Continuous arrows indicate a one-step reaction, and broken arrows indicate a series of biochemical reactions where the numbers indicate the reaction steps in the pathway. This illustrative figure does not include all metabolites present in the library.
